# phosphatidylethanolamine:KDO2-lipid-A ethanolaminephosphotransferase
KEGG reaction R11555

[Equation]
Phosphatidylethanolamine + KDO2-lipid A <=> Diacylglycerol + KDO2-lipid A 1-(2-aminoethyl diphosphate)

[Compounds]
  Diacylglycerol (C00165, C5H6O5R2)
  Phosphatidylethanolamine (C00350, C7H12NO8PR2)
  KDO2-lipid A (C06026, C110H202N2O39P2)
  KDO2-lipid A 1-(2-aminoethyl diphosphate) (C21461, C112H208N3O42P3)

[Substrate-product pairs]
  KDO2-lipid A / KDO2-lipid A 1-(2-aminoethyl diphosphate) (RC00002)

[Pathways]
  Lipopolysaccharide biosynthesis (map00540)

[Enzymes]
  lipid A phosphoethanolamine transferase (EC 2.7.8.43)

[Orthologs]
  lipid A ethanolaminephosphotransferase (eptA, pmrC, K03760): E. coli eptA

[Cross-references]
  RHEA: 46899
